Positive regulation of transcription from RNA polymerase II promoter by glucose 3 (Mouse)
GO-CAM causal activity model. Organism: Mus musculus.
Gene products: Acaca, Fasn, Mlx, Mlxipl, Ogt

Steps, upstream to downstream:
1. protein O-acetylglucosaminyltransferase activity, enabled by Ogt [direct assay: PMID 21471514]
   occurs in: nucleus [PMID 21471514]
   output: Mlxipl [PMID 21471514]
   part of: positive regulation of transcription by RNA polymerase II [PMID 21471514]
   directly positively regulates (+) step 3 (Mlxipl DNA-binding transcription activator activity, RNA polymerase II-specific) [genetic interaction: PMID 21471514]
2. RNA polymerase II-specific DNA-binding transcription factor binding, enabled by Mlx [direct assay: PMID 18606808]
   input: Mlxipl [PMID 18606808]
   occurs in: nucleus [PMID 18606808]
   part of: positive regulation of transcription by RNA polymerase II [PMID 14742444]
   directly positively regulates (+) step 3 (Mlxipl DNA-binding transcription activator activity, RNA polymerase II-specific)
3. DNA-binding transcription activator activity, RNA polymerase II-specific, enabled by Mlxipl [genetic interaction: PMID 21471514]
   occurs in: nucleus [PMID 21471514]
   part of: positive regulation of transcription by RNA polymerase II [PMID 21471514]
   indirectly positively regulates (+) step 5 (Acaca acetyl-CoA carboxylase activity) [genetic interaction: PMID 21471514]; step 4 (Fasn fatty acid synthase activity) [genetic interaction: PMID 21471514]
4. fatty acid synthase activity, enabled by Fasn [mutant phenotype: PMID 16054078]
   occurs in: cytosol
   part of: lipid biosynthetic process [PMID 16054078]
5. acetyl-CoA carboxylase activity, enabled by Acaca [mutant phenotype: PMID 16717184, PMID 8954960]
   occurs in: cytosol [PMID 16717184]
   part of: lipid biosynthetic process [PMID 16717184]
6. positive regulation of transcription by RNA polymerase II
   occurs in: hepatocyte [PMID 21471514]
   positively regulates (+) step 7 (lipid biosynthetic process) [mutant phenotype: PMID 15496471]
7. lipid biosynthetic process
   occurs in: hepatocyte [PMID 21471514]